SUGP2 (Homo sapiens): relations recorded in PhosphoSitePlus

SUGP2 has its phosphorylation controlled by ATR [PMID 17525332, 18077418, 23312004, 24719451, 25159151, 25884760 and 1 more].